Pathway figure: Molecular architecture of the SEA complex
Paper: SEA you later alli-GATOR – a dynamic regulator of the TORC1 stress response pathway. Svetlana Dokudovskaya, et al. J Cell Sci. 2015 Jun 15;128(12):2219-2228. PMC4487016, F3
Text mining of the figure suggests these Homo sapiens genes: SEC13, NPR3, NPR2, SAMD9L, WDR24, WDR59, DEPDC5

Caption: Molecular architecture of the SEA complex. Schematic representation of the molecular architecture of the SEA complex obtained through integrative modeling. Domains and folds of each SEA member are represented by different geometric forms. Mammalian homologs of SEACAT (GATOR2) and SEACIT (GATOR1) subcomplexes are indicated. All of the components of GATOR1 have been linked to cancer and other diseases; see main text for details.
